Automatic matches of the figure's words to Homo sapiens gene names (unchecked): ABO, SYN1, TH, GPR179, PDC, RP1, CPLX3, CRYGS
Automatic matches of the figure's words to Mus musculus gene names (unchecked): Abo, sc, Mch, Syn1, Th, pogo, Gpr179, Pdc, pr, Rp1, Sta, Gabre, Cryge, Cplx3, Crygs, Caml, Cryg

Caption: Protein‒protein interaction networks of pathways influencing (A) ion channels and membrane potential, (B) sensory perception, and (C) neurotransmitter transport and regulation on day 14 post-OFBI. Each network represents the union of relevant pathways by common nodes for its respective category generated using Cytoscape. Node ranking was performed via the CytoHubba module, with node color intensity reflecting the ranking: deep red indicates stronger involvement, and yellow indicates weaker involvement in the network
Paper: Open-Field Blast Injury Disrupts Corneal Gene Expression Linked to Ion Transport, Sensory Perception, and Neural Signaling. Rajnish Kumar, et al. Invest Ophthalmol Vis Sci. 2025 Aug;66(11). PMC12395823, F7
Pathway figure: Protein‒protein interaction networks of pathways influencing (A) ion channels and membrane potential, (B) sensory perception, and (C) neurotransmitter transport and regulation on day 14 post-OFBI
